Organism: Homo sapiens
Location: Cytoplasm; Endomembrane system; Peripheral membrane protein; cytoskeleton
General function: Involved in GTP-Rho binding
Specific function: Probably involved in the organization of the actin cytoskeleton. May act downstream of CDC42 to induce actin filament assembly leading to cell shape changes. Induces pseudopodia formation in fibroblasts. Inhibits MAPK8 independently of CDC42 binding. Controls septin organization and this effect is negatively regulated by CDC42
Domains: PBD (PF00786)

Associated metabolites:
Guanosine triphosphate

References:
PMID 15489334, PMID 15057824

Protein: Cdc42 effector protein 5 (gene CDC42EP5, UniProt Q6NZY7, HMDBP08321, locus 19q13.42); also called Binder of Rho GTPases 3